# Serine/threonine-protein kinase PKH2 (PKH2, UniProt Q12236)

Organism: Saccharomyces cerevisiae S288C
EC: 2.7.11.1

## Function
Serine/threonine-protein kinase which is part sphingolipid-mediated signaling pathway that is required for the internalization step of endocytosis by regulating eisosome assembly and organization, and modulating the organization of the plasma membrane. Phosphorylates and activates PKC1. Activates YPK1 and YPK2, 2 components of signaling cascade required for maintenance of cell wall integrity. Required for stress-induced P-body assembly and regulates global mRNA decay at the deadenylation step.

## Regulation
Serine/threonine-protein kinase PKH2 activates (+) Phosphorylated protein kinase C-like 1